Ortholog: T-cell surface glycoprotein CD2
KEGG ortholog K06449
Symbol: CD2

[Pathways]
* Cell adhesion molecules (map04514)
* IgSF CAM signaling (map04517)
* Hematopoietic cell lineage (map04640)

[Functional classification]
* KEGG Orthology (KO) > Brite Hierarchies > Protein families: signaling and cellular processes > Exosome
* KEGG Orthology (KO) > Brite Hierarchies > Protein families: signaling and cellular processes > Cell adhesion molecules
* KEGG Orthology (KO) > Brite Hierarchies > Protein families: signaling and cellular processes > CD molecules
* KEGG Orthology (KO) > Brite Hierarchies > Protein families: signaling and cellular processes > Lectins
* Exosome > Exosomal proteins > Exosomal proteins of haemopoietic cells  (B-cell, T-cell, DC-cell, reticulocyte, and mast cell)
* Cell adhesion molecules > Immunoglobulin superfamily > SLAM/CD2 family
* CD molecules > Proteins
* Lectins > I-type lectins (Siglecs)

[Genes in model organisms]
* Homo sapiens (human): CD2
* Mus musculus (house mouse): Cd2
* Rattus norvegicus (rat): Cd2
* Danio rerio (zebrafish): si:dkey-11f4.20, cd2

[References]
* Diamond DJ et al. Exon-intron organization and sequence comparison of human and murine T11 (CD2) genes. Proc Natl Acad Sci U S A 85:1615-9 (1988) PMID:2894031
* Zhu DM et al. Mechanisms of Cellular Avidity Regulation in CD2-CD58-Mediated T Cell Adhesion. ACS Chem Biol 1:649-58 (2006) doi:10.1021/cb6002515
* Wang JH et al. Structure of a heterophilic adhesion complex between the human CD2 and CD58 (LFA-3) counterreceptors. Cell 97:791-803 (1999) doi:10.1016/S0092-8674(00)80790-4
